Pathway figure: Mechanism of glucose repression and induction
Paper: Transcriptional response of steady-state yeast cultures to transient perturbations in carbon source. Michal Ronen, et al. Proc Natl Acad Sci U S A. 2006 Jan 10;103(2):389-394. PMC1326188, F3

Caption: Mechanism of glucose repression and induction. Glucose is transported into the cell by Hxt transporters with diverse affinities. Intracellular glucose is converted to glucose-6-phosphate primarily by Hxk2p and then fermented to ethanol and CO2 (). Snf1p protein kinase is one of the main players in glucose repression and the induction pathway; it regulates the activities of TFs of glucose repression genes (Mig1p) and gluconeogenesis (Cat8p-Sip4p and Adr1p). In the presence of glucose, Snf1 is deactivated by the phosphatase, Glc7p-Reg1p, in a Hxk2p-dependent manner (). Once inhibition by Snf1p is released, Mig1p is phosphorylated, enters the nucleus, and represses the expression of alternative carbon source utilization genes (e.g., GAL4, SUC2, SNF3, and gluconeogenesis TF genes CAT8 and SIP5) (). Iron uptake and transport genes are induced throughout Snf1p/Snf4p and the TF Rcs1p, independent of iron starvation (). A separate sensing pathway mediates glucose induction of mainly glucose transporter genes. Extracellular glucose binds to glucose receptors Snf3p or Rgt2p (with high and low affinities, respectively) to generate a signal that inactivates the transcriptional receptor Rgt1p. This signal induces the HXT genes, MIG2, and its own activators, STD1 and MTH1 (, ). The glucose signal inhibits Rgt1p-mediated expression by stimulating the degradation of Mth1p and Std1p (). The two pathways, Snf1-Mig1 and Rgt1, are interconnected in both protein signaling and transcriptional levels mainly throughout Mth1p and Hxk2p, which are regulated by both Mig1p and Rgt1p (, ) and have a signaling role in the pathways. In addition, Mig1p regulates one of the sensors of the Rgt1 pathway, Snf3p, where Rgt1p regulates the transporters that bring the Snf1 pathway into action. Another glucose sensing and signaling mechanism, not shown here, is responsible for activation of ribosomal and glycolysis genes and repression of glycogen, trehalose, and stress genes through Gpr1p, cAMP, and PKA ().
